Phosphatidylcholine Biosynthesis PC(9D5/9D5) (SMP0030281, PW031163)

Organism: Homo sapiens
Category: Metabolite Pathway / Metabolic

Description:
Phosphatidylcholines (PC) are a class of phospholipids that incorporate a phosphocholine headgroup into a diacylglycerol backbone. They are the most abundant phospholipid in eukaryotic cell membranes and has both structural and signalling roles. In eukaryotes, there exist two phosphatidylcholine biosynthesis pathways: the Kennedy pathway and the methylation pathway. The Kennedy pathway begins with the direct phosphorylation of free choline into phosphocholine followed by conversion into CDP-choline and subsequently phosphatidylcholine. It is the major synthesis route in animals. The methylation pathway involves the 3 successive methylations of phosphatidylethanolamine to form phosphatidylcholine. The first reaction of the Kennedy pathway involves the cytosol-localized enzyme choline/ethanolamine kinase catalyzing the conversion of choline into phosphocholine. Second, choline-phosphate cytidylyltransferase, localized to the endoplasmic reticulum membrane, catalyzes the conversion of phosphocholine to CDP-choline. Last, choline/ethanolaminephosphotransferase catalyzes phosphatidylcholine biosynthesis from CDP-choline. It requires either magnesium or manganese ions as cofactors. A parallel Kennedy pathway forms phosphatidylethanolamine from ethanolamine - the only difference being a different enzyme, ethanolamine-phosphate cytidylyltransferase, catalyzing the second step. Phosphatidylethanolamine is also synthesized from phosphatidylserine in the mitochondrial membrane by phosphatidylserine decarboxylase. Phosphatidylethanolamine funnels into the methylation pathway in which phosphatidylethanolamine N-methyltransferase (PEMT) then catalyzes three sequential N-methylation steps to convert phosphatidylethanolamine to phosphatidylcholine. PEMT uses S-adenosyl-L-methionine as a methyl donor.

Steps:
1. PS(9D5/9D5) => PE(9D5/9D5) + Carbon dioxide; enzyme: Phosphatidylserine decarboxylase proenzyme (PISD)
2. PE(9D5/9D5) + S-Adenosylmethionine => S-Adenosylhomocysteine + PE-NMe(9D5/9D5); enzyme: Phosphatidylethanolamine N-methyltransferase (PEMT)
3. PE-NMe(9D5/9D5) + S-Adenosylmethionine => S-Adenosylhomocysteine + PE-NMe2(9D5/9D5); enzyme: Phosphatidylethanolamine N-methyltransferase (PEMT); EC 2.1.1.71
4. PE-NMe2(9D5/9D5) + S-Adenosylmethionine => S-Adenosylhomocysteine + PC(9D5/9D5); enzyme: Phosphatidylethanolamine N-methyltransferase (PEMT); EC 2.1.1.71
5. Ethanolamine + Adenosine triphosphate => Adenosine diphosphate + Hydrogen Ion + O-Phosphoethanolamine; enzyme: Choline kinase alpha (CHKA); EC 2.7.1.82
6. Cytidine triphosphate + O-Phosphoethanolamine => CDP-Ethanolamine + Pyrophosphate; enzyme: Ethanolamine-phosphate cytidylyltransferase (PCYT2); EC 2.7.7.14
7. CDP-Ethanolamine + DG(9D5/9D5/0:0) => Cytidine monophosphate + PE(9D5/9D5); enzyme: Choline/ethanolaminephosphotransferase 1 (CEPT1)
8. Choline + Adenosine triphosphate => Adenosine diphosphate + Phosphorylcholine; enzyme: Choline kinase alpha (CHKA)
9. Cytidine triphosphate + Phosphorylcholine => CDP-Choline + Pyrophosphate; enzyme: Choline-phosphate cytidylyltransferase A (PCYT1A); EC 2.7.7.15
10. DG(9D5/9D5/0:0) + CDP-Choline => Cytidine monophosphate + Hydrogen Ion + PC(9D5/9D5); enzyme: Choline/ethanolaminephosphotransferase 1 (CEPT1)

Proteins:
Phosphatidylethanolamine N-methyltransferase (PEMT, Q9UBM1); Phosphatidylserine decarboxylase proenzyme (PISD, Q9UG56); Ethanolamine-phosphate cytidylyltransferase (PCYT2, Q99447); Choline/ethanolaminephosphotransferase 1 (CEPT1, Q9Y6K0); Choline kinase alpha (CHKA, P35790); Choline-phosphate cytidylyltransferase A (PCYT1A, P49585)

Metabolites:
Adenosine diphosphate; Adenosine triphosphate; CDP-Choline; CDP-Ethanolamine; Carbon dioxide; Choline; Cytidine monophosphate; Cytidine triphosphate; DG(9D5/9D5/0:0); Ethanolamine; Hydrogen Ion; O-Phosphoethanolamine; PC(9D5/9D5); PE(9D5/9D5); PE-NMe(9D5/9D5); PE-NMe2(9D5/9D5); PS(9D5/9D5); Phosphorylcholine; Pyrophosphate; S-Adenosylhomocysteine; S-Adenosylmethionine

References:
PMID 19915674, PMID 22791820, PMID 10893425, PMID 24387990, PMID 24387991, PMID 7918629, PMID 9083101, PMID 14702039